Reaction: 5-enolpyruvyl-3-phosphoshikimate (MNXM10302) + phosphate (MNXM9) = 3-phosphoshikimate (MNXM1265) + phosphoenolpyruvate (MNXM73)
Not balanced or not checked.
Compounds:
- 5-enolpyruvyl-3-phosphoshikimate (MNXM10302; seedM:cpd16125)
- phosphate (MNXM9; chebi:43474), HO4P, charge -2, SMILES [H]OP(=O)([O-])[O-]
- 3-phosphoshikimate (MNXM1265; chebi:145989), C7H8O8P, charge -3, SMILES O=C([O-])C1=C[C@@H](OP(=O)([O-])[O-])[C@@H](O)[C@H](O)C1
- phosphoenolpyruvate (MNXM73; chebi:58702), C3H2O6P, charge -3, SMILES C=C(OP(=O)([O-])[O-])C(=O)[O-]

The same reaction in each source database:
- ModelSEED: Phosphoenolpyruvate + 3-phosphoshikimate = Phosphate + 5-enolpyruvyl-3-phosphoshikimate

Names: rbs_511

Source identifiers: ModelSEED rxn11165
MetaNetX MNXR136525
